Molybdopterin biosynthesis in Vibrio cholerae serotype O1 (strain ATCC 39541 / Classical Ogawa 395 / O395)

Class: Cofactor biosynthesis

Member: GTP 3',8-cyclase, gene moaA (VC0395_A0544), UniProt A5F2Q5, EC 4.1.99.22
  GTP + AH2 + S-adenosyl-L-methionine = (8S)-3',8-cyclo-7,8-dihydroguanosine 5'-triphosphate + 5'-deoxyadenosine + L-methionine + A + H(+) [RHEA:49576]
  Cofactors: [4Fe-4S] cluster
  Evidence for the pathway: by sequence model
Member: Cyclic pyranopterin monophosphate synthase, gene moaC (VC0395_A0546), UniProt A5F2Q7, EC 4.6.1.17
  (8S)-3',8-cyclo-7,8-dihydroguanosine 5'-triphosphate = cyclic pyranopterin phosphate + diphosphate [RHEA:49580]
  Function: Catalyzes the conversion of (8S)-3',8-cyclo-7,8-dihydroguanosine 5'-triphosphate to cyclic pyranopterin monophosphate (cPMP).
  Evidence for the pathway: by sequence model
